# Pak drome

Organism: Drosophila melanogaster
Source: Phospho.ELM

Substrates and sites (1):
- sqh (spaghetti squash): S22 TTKKRAQRATSNVFAMFDQAQ; PMID 10047984, 11322388
